MNXR136701: reaction in the MetaNetX namespace

Reaction: AH2 (MNXM1102421) + 19-hydroxytestosterone (MNXM1104220) + O2 (MNXM735438) = 19-oxotestosterone (MNXM3143) + A (MNXM35) + 2 H2O (WATER)
Not balanced or not checked.
Compounds:
- AH2 (MNXM1102421; seedM:cpd11610)
- 19-hydroxytestosterone (MNXM1104220; chebi:798), C19H28O3, charge 0, SMILES C[C@]12CC[C@H]3[C@@H](CCC4=CC(=O)CC[C@@]43CO)[C@@H]1CC[C@@H]2O
- O2 (MNXM735438; chebi:15379), O2, charge 0, SMILES O=O
- 19-oxotestosterone (MNXM3143; chebi:75308), C19H26O3, charge 0, SMILES C[C@]12CC[C@H]3[C@@H](CCC4=CC(=O)CC[C@@]43C=O)[C@@H]1CC[C@@H]2O
- A (MNXM35; chebi:13193), H4*, charge 0, SMILES [H][*]([H])([H])[H]
- H2O (WATER; mnx:WATER), H2O, charge 0, SMILES [H]O[H]

The same reaction in each source database:
- ModelSEED rxn11617: O2 + 19-Hydroxytestosterone + AH2 = 2 H2O + A + 19-Oxotestosterone
